# HTCS_Fru regulon

Organism: Bacteroides uniformis ATCC 8492
Source: RegPrecise 3
Regulator type: Transcription factor
Size: 7 genes in 2 operons
Method: comparative genomics reconstruction; positions are relative to the first gene's start codon

Regulated operons:
Operon susC_Fru-1-susD_Fru-1
  Site: GTATCAAAA-(12)-GTAACATTT at -81 (score 8)
  susC_Fru-1 (BACUNI_01153): TonB-dependent outer membrane transporter for fructan oligosaccharides
  susD_Fru-1 (BACUNI_01154): Outer membrane polysaccharide binding protein for fructan oligosaccharides
Operon scrB-fruP-BACUNI_01161-fruK-HTCS_Fru
  Site: GTAACATTT-(12)-GAAACAAAA at -105 (score 8.3)
  scrB (BACUNI_01159): Levanase (2,6-beta-D-fructofuranosidase) (EC 3.2.1.65)
  fruP (BACUNI_01160): Predicted fructose transporter
  BACUNI_01161: Hypothetical protein
  fruK (BACUNI_01162): Fructokinase (EC 2.7.1.4)
  HTCS_Fru (BACUNI_01163): Fructans utilization transcriptional hybrid regulator/sensor kinase, AraC family HTH

Biological process: Fructosides utilization; Fructose utilization
Effector: Fructose
Regulator family: [Other]
Regulator locus tag: BACUNI_01163
Regulog: HTCS_Fru - Bacteroidaceae
